Curated chemical-gene interactions, Comparative Toxicogenomics Database
Organism: Homo sapiens

The compound results in increased activity of protein:
- NR1I3 (PMID 28927721)

Interactions in context:
- the compound binds to and results in increased activity of NR1I2 protein (PMID 21115097)
- the compound metabolite binds to and results in increased activity of NR1I2 protein (PMID 21115097)

Compound: butamifos (MeSH C549110)
